# MntR - Xanthomonadales

Organism: Xanthomonadales
Source: RegPrecise 3
Regulator type: Transcription factor
Regulation mode: repressor
Genomes: Xylella fastidiosa 9a5c (2 genes); Xanthomonas campestris pv. campestris str. ATCC 33913 (2 genes); Stenotrophomonas maltophilia K279a (2 genes); Xanthomonas axonopodis pv. citri str. 306 (2 genes)
Most common sites: CTTATAGCATTGGCTATACC, GGTATAGCCAATGCTATAAG, GATATAGCAAGTGCTATGCT, AGCATAGCACTTGCTATATC, AATATAGCTCCTGCTATAGT, ACTATAGCAGGAGCTATATT

Regulated gene orthologs, most conserved first:
- mntR (Manganese homeostasis transcriptional regulator MntR, DtxR family): 4 of 4 genomes (XF1013, XCC2170, Smlt2837, XAC2037)
- mntH (Manganese transporter, NRAMP family): 4 of 4 genomes (XF1015, XCC2171, Smlt2838, XAC2036)

Biological process: Manganese homeostasis
Effector: Manganese ion, (Mn2+)
Regulator family: DtxR
